3,4-Dihydroxyfluorene (cpd04852) in ModelSEED biochemistry

formula C13H10O2, charge 0, mass 198.0; SMILES Oc1ccc2c(c1O)-c1ccccc1C2; InChIKey OOGFPMKHMOAMMY-UHFFFAOYSA-N

KEGG C07717; MetaCyc 3-4DHFLUORENE

Formed in:
- O2 + Fluorene => 3,4-Dihydroxyfluorene (rxn03830)
- (+)-(1R,2S)-cis-3,4-Dihydroxy-3,4-dihyd => 2 H+ + 3,4-Dihydroxyfluorene (rxn07611, EC 1.3.1.-)
Consumed in:
- O2 + 3,4-Dihydroxyfluorene => H+ + 2-Hydroxy-4-(1-oxo-1,3-dihydro-2H-inden-2-ylidene)-but-2-enoic acid (rxn03710, EC 1.13.11.-)